KIR2DL3 (killer cell immunoglobulin-like receptor, two domains, long cytoplasmic tail, 3)
Signalling relations curated in SPIKE. Organism: Homo sapiens.

Interacts with: HLA-C (IP) [PMID 16189514]; PTPN6 [PMID 9148918]